ftr36 (ZFIN:ZDB-GENE-070912-483)
Organism: Danio rerio
Type: Gene Ontology causal activity model

Annotated activities:
- ftr36 acts causally upstream of or within defense response to virus [direct assay: PMID 30366094]
Other statements:
- ftr36 (located in cytoplasm) [direct assay: PMID 30366094]